Organism: Leptospira interrogans serogroup Icterohaemorrhagiae serovar Lai (strain 56601)

Sub-pathway: XMP from IMP
Step 1 of 1: Inosine-5'-monophosphate dehydrogenase, gene guaB (LA_1986), UniProt Q8F4Q4, EC 1.1.1.205
  IMP + NAD(+) + H2O = XMP + NADH + H(+) [RHEA:11708]
  Cofactors: K(+)
  Regulation: Mycophenolic acid (MPA) is a non-competitive inhibitor that prevents formation of the closed enzyme conformation by binding to the same site as the amobile flap. In contrast, mizoribine monophosphate (MZP) is a competitive inhibitor that induces the closed conformation. MPA is a potent inhibitor of mammalian IMPDHs but a poor inhibitor of the bacterial enzymes. MZP is a more potent inhibitor of bacterial IMPDH.
  Function: Catalyzes the conversion of inosine 5'-phosphate (IMP) to xanthosine 5'-phosphate (XMP), the first committed and rate-limiting step in the de novo synthesis of guanine nucleotides, and therefore plays an important role in the regulation of cell growth.
  Evidence for the pathway: by sequence model

Pathway: XMP biosynthesis via de novo pathway (purine metabolism) in Leptospira interrogans serogroup Icterohaemorrhagiae serovar Lai (strain 56601).
